Pathway figure: Decentralized model of endothelial mechanotransduction by shear stress
Paper: Hemodynamic shear stress and the endothelium in cardiovascular pathophysiology. Peter F Davies. Nat Clin Pract Cardiovasc Med. ;6(1):16-26. PMC2851404, F4
Text mining of the figure suggests these Homo sapiens genes: NRAS, CDH15, CDH17, CDH13, CDH1, CDH12, CDH11, KRAS, CDH22, CDH5, CDH4, CDH16, CDH24, CDH9, CDH10, CDH6, CDH8, NFKB1, CDH18, CDH19, HRAS, PECAM1, CDH7, CDH3, RELA, REL, CDH20, RELB, CDH2, NFKB2

Caption: The decentralized model of endothelial mechanotransduction by shear stress. The cytoskeleton has a central role in the transmission of tension changes throughout the cell. (A) Direct signaling can occur through deformation of the luminal surface, possibly via the glycocalyx. Examples include localized activation of potassium, sodium and calcium ion channels, phospholipase activity leading to calcium signaling, G-protein activation and caveolar signaling. (B) Mechanotransduction is also mediated via junctional signaling: that is, the transmission of forces to intercellular junction protein complexes via the cortical and/or filamentous cytoskeleton. VEGFR2 located at the luminal surface (see A) or near the junction (see B) can associate with VE-cadherin, β-catenin, and phosphatidylinositol 3 kinase to phosphorylate Akt and the primary transmembrane protein at this location, PECAM-1. (C) Cytoskeletal forces are also transmitted to adhesion sites. Transmembrane integrins bound to the extracellular matrix serve as a focus for deformation. This deformation results in autophosphorylation of FAK, which binds the SH2 domain of c-Src, a kinase family that phosphorylates paxillin and p130cas and leads to integrin-dependent activation of MAP kinases via Ras GTPase. A second parallel integrin-mediated pathway involves the activation of Shc, which binds Src family kinases through SH2 domains. Shc phosphorylation leads to Ras-MAP kinase activity. Ras releases the trans-acting NFκB from its cytosolic inhibitor, and thus enables its translocation to the nucleus where it binds to the promoters of multiple target genes. A third integrin-mediated pathway involves rhoA activation, which profoundly influences actin assembly and, therefore, transmission of mechanical stimuli. The multiple roles of small GTPases in mechanotransduction are reviewed in depth by Tzima. (D) Nuclear deformation is also likely to result in mechanically induced signaling, possibly via lamins in the nuclear membrane. Other possible direct effects include macromolecular conformation changes that are relevant to gene regulation. Of note, the locations are based on direct or indirect experimental evidence, are not mutually exclusive, and are probably interconnected. Permission obtained from Cambridge University Press © Davies PF and Helmke BP (2008) Endothelial Mechanotransduction. In Cellular Mechanotransduction: Diverse Perspectives from Molecules to Tissue (Eds Mofrad RK and Kamm RD). Abbreviations: Akt, protein kinase B; c-Src, tyrosine-protein kinase; FAK, focal adhesion kinase; MAP, mitogen-activated protein; NFκB, nuclear factor κB; p130Cas, Crk-associated substrate; PECAM-1, platelet endothelial cell adhesion molecule 1; Ras, small GTPase; Rho, small GTPase related to Ras; SH2, Src homology 2 domain; Shc, SH2-combining adaptor protein; VE-cadherin, vascular endothelial cadherin; VEGFR2, vascular endothelial growth factor receptor 2.
